Pseudomonas aeruginosa PA14 (BioModels MODEL2205090001): Glycolysis / Gluconeogenesis
Organism: Pseudomonas aeruginosa UCBPP-PA14
13 reactions and 21 genes.
The model assigns no subsystems; reactions are grouped by the KEGG pathway of their KEGG reaction, so a group may be only a fragment of its pathway.

1. Alcohol dehydrogenase  reverse rxn  acetaldehyde   ethanol, EC 1.1.1.71, 1.1.1.1
   Acetaldehyde + H+ + NADH → Ethanol + NAD+  (cytosol)
   Genes: PA14_71630

2. Aldehyde dehydrogenase (acetaldehyde, NAD), EC 1.2.1.5, 1.2.1.3, 1.2.1.-
   Acetaldehyde + H2O + NAD+ → Acetate + 2 H+ + NADH  (cytosol)
   Genes: PA14_11810 or PA14_38840

3. Acetyl-CoA synthetase, EC 6.2.1.1, 6.2.1.16
   Acetate + ATP + CoA → Acetyl-CoA + AMP + Diphosphate  (cytosol)
   Genes: PA14_52800 or PA14_62630 or PA14_38690 or PA14_31500

4. Enolase, EC 4.2.1.11
   D-Glycerate 2-phosphate ⇌ H2O + Phosphoenolpyruvate  (cytosol)
   Genes: PA14_17320

5. Pyruvate kinase, EC 2.7.1.40
   ADP + H+ + Phosphoenolpyruvate → ATP + Pyruvate  (cytosol)
   Genes: PA14_45050 or PA14_56240

6. Phosphoglycerate mutase, EC 5.4.2.12, 5.4.2.1, 5.4.2.11
   D-Glycerate 2-phosphate ⇌ 3-Phospho-D-glycerate  (cytosol)
   Genes: PA14_67770

7. Phosphoglycerate kinase, EC 2.7.2.3
   3-Phospho-D-glycerate + ATP ⇌ 3-Phospho-D-glyceroyl phosphate + ADP  (cytosol)
   Genes: PA14_07190

8. Glyceraldehyde-3-phosphate dehydrogenase, EC 1.2.1.59, 1.2.1.12
   Glyceraldehyde 3-phosphate + NAD+ + Phosphate ⇌ 3-Phospho-D-glyceroyl phosphate + H+ + NADH  (cytosol)
   Genes: PA14_22890 or PA14_25250

9. Phosphoenolpyruvate carboxykinase, EC 4.1.1.49
   ATP + Oxaloacetate → ADP + CO2 + Phosphoenolpyruvate  (cytosol)
   Genes: PA14_68580

10. Triose-phosphate isomerase, EC 5.3.1.1
   Dihydroxyacetone phosphate ⇌ Glyceraldehyde 3-phosphate  (cytosol)
   Genes: PA14_62830

11. D-glyceraldehyde 3-phosphate:NADP+ oxidoreductase, EC 1.2.1.13, 1.2.1.59, 1.2.1.9, 1.2.1.12
   H2O + NADP+ + Glyceraldehyde 3-phosphate → 2 H+ + NADPH + 3-Phospho-D-glycerate  (cytosol)
   Genes: PA14_34600 or PA14_25250

12. rJB00261, EC 1.1.2.3
   Ubiquinone-9 + L-Lactate → Ubiquinol-9 + Pyruvate  (cytosol)
   Genes: PA14_63090 or PA14_33860

13. alcohol dehydrogenase (ethanol, ubq8), EC 1.1.1.1, 1.1.2.8
   Acetaldehyde + 2 Ferrocytochrome c → Ethanol + 2 Ferricytochrome c  (cytosol)
   Genes: PA14_71630 or (PA14_38860 and PA14_38850)

Genes: PA14_52800, PA14_62630, PA14_38690, PA14_31500, PA14_71630, PA14_11810, PA14_38840, PA14_17320, PA14_22890, PA14_25250, PA14_07190, PA14_67770, PA14_68580, PA14_45050, PA14_56240, PA14_62830, PA14_63090, PA14_33860, PA14_38860, PA14_38850, PA14_34600